# PSAP
Organism: Homo sapiens
Identifier: P07602
Protein name: Prosaposin

Regulation collected from pathway and interaction resources:
MYC (Myc proto-oncogene protein) induces transcription of PSAP [HTRI, HTRIdb, JASPAR, DoRothEA confidence C; PMID 12695333]
NR1I2 (Nuclear receptor subfamily 1 group I member 2) induces transcription of PSAP [HTRI, HTRIdb, DoRothEA confidence D; PMID 19129222]
STAT5A (Signal transducer and activator of transcription 5A) induces transcription of PSAP [TFactS; PMID 16293640]
STAT5B (Signal transducer and activator of transcription 5B) induces transcription of PSAP [TFactS; PMID 16293640]
STAT6 (Signal transducer and activator of transcription 6) regulates transcription of PSAP [PAZAR; PMID 21828071]
hsa-miR-19a targets the mRNA of PSAP [miRTarBase; PMID 23451058]
hsa-miR-24-3p targets the mRNA of PSAP [miRTarBase; PMID 24966325]
hsa-miR-27a targets the mRNA of PSAP [miRTarBase; PMID 24966325]
hsa-miR-27b targets the mRNA of PSAP [miRTarBase; PMID 24966325]
Binding partners, no direction known: COPS6 [HPRD, SPIKE; PMID 16169070, 16713569]; CTSD [HPRD, SPIKE; PMID 12083803, 16713569]; GHR [DOMINO, SPIKE; PMID 12907755]; GRN [HINT, IntAct; PMID 26370502, 33961781]; MAFF [HPRD, SPIKE; PMID 16169070, 16713569]; PSAP [DIP, HINT, HPRD, IntAct, Lit-BM-17; PMID 18462685, 12510003, 12518053, 18453694, 26144235, 26616259, 38617236]; SMAD2 [HPRD, SPIKE; PMID 15231748, 16713569]; SMAD9 [HPRD, SPIKE; PMID 15231748, 16713569]; ZBED1 [HPRD, HuRI, IntAct, SPIKE; PMID 16713569, 32296183]

Intercellular roles and location: extracellular, intracellular, secreted